Reaction: ATP + Deoxyguanosine <-> ADP + dGMP (SABIO-RK)

Bacillus subtilis: deoxyguanosine kinase (EC 2.7.1.113), dgk (P37530). Source: Deoxynucleoside kinases encoded by the yaaG and yaaF genes of Bacillus subtilis. Substrate specificity and kinetic analysis of deoxyguanosine kinase with UTP as the preferred phosphate donor (PMID 11078735).
  ATP + Deoxyguanosine => ADP + dGMP; cofactor Mg2+; rate law Sequential ordered Bi Bi; recombinant; pH 8.5, 37 °C; Vmax 6.333e-05 mol s^-1 g^-1, concentration(Mg2+) 0.005 M, kcat/Km(ATP) 4.3e+04 M^-1 s^-1, Km(ATP) 3.6e-05 M, kcat/Km(Deoxyguanosine) 2.4e+05 M^-1 s^-1, Km(Deoxyguanosine) 6.5e-06 M, kcat 1.53 s^-1
Bombyx mori: deoxynucleoside kinase (EC 2.7.1.145), Q9BKL3. Source: Deoxyribonucleoside kinases belonging to the thymidine kinase 2 (TK2)-like group vary significantly in substrate specificity, kinetics and feed-back regulation (PMID 11812127).
  ATP + Deoxyguanosine => dGMP + ADP; rate law Hill Cooperativity; recombinant; pH 7.8, 37 °C; Vmax 1.067e-05 katal g^-1, S_half(Deoxyguanosine) 0.000429 M, concentration(ATP) 0.00015 M, Hill coefficient(Deoxyguanosine) 2.2
Bos taurus: deoxyguanosine kinase (EC 2.7.1.113), DGUOK (Q2KIN2). Source: Substrate specificity of mitochondrial 2'-deoxyguanosine kinase. Efficient phosphorylation of 2-chlorodeoxyadenosine (PMID 7901204).
  ATP + Deoxyguanosine => ADP + dGMP; tissue brain; pH 8, 37 °C; Vmax/Km(Deoxyguanosine) 0.009867 l g^-1 s^-1, concentration(ATP) 0.005 M, Vmax 7.5e-08 mol s^-1 g^-1, Km(Deoxyguanosine) 7.6e-06 M
Dictyostelium discoideum: deoxyguanosine kinase (EC 2.7.1.113), dgk (Q54UT2). Source: Dictyostelium discoideum salvages purine deoxyribonucleosides by highly specific bacterial-like deoxyribonucleoside kinases (PMID 17448496).
  ATP + Deoxyguanosine => dGMP + ADP; rate law Michaelis-Menten; recombinant; pH 8, 22 °C; concentration(ATP) 0.0025 M, kcat 3 s^-1, Vmax 9e-05 ± 1e-05 mol s^-1 g^-1, concentration(Deoxyguanosine) 1e-06 to 0.0001 M, Km(Deoxyguanosine) 1.4e-06 ± 2e-07 M, kcat/Km(Deoxyguanosine) 2.2e+06 M^-1 s^-1
Drosophila melanogaster: deoxynucleoside kinase (EC 2.7.1.145).
  Deoxyguanosine + ATP => ADP + dGMP; rate law Michaelis-Menten; recombinant; pH 7.6, 37 °C; concentration(ATP) 0.0025 M, Vmax 6.11e-05 mol s^-1 g^-1, Km(Deoxyguanosine) 0.002 M
  Deoxyguanosine + ATP => dGMP + ADP; rate law Michaelis-Menten; recombinant; pH 8, 37 °C; concentration(ATP) 0.0025 M, Vmax/Km(Deoxyguanosine) 0.03056 l g^-1 s^-1, Vmax 6.111e-05 mol s^-1 g^-1, Km(Deoxyguanosine) 0.002 M
Drosophila melanogaster: deoxynucleoside kinase (EC 2.7.1.145), dnk (Q9XZT6). Source: Functional expression of a multisubstrate deoxyribonucleoside kinase from Drosophila melanogaster and its C-terminal deletion mutants (PMID 10692477).
  Deoxyguanosine + ATP => ADP + dGMP; rate law Michaelis-Menten; recombinant; pH 8, 37 °C; concentration(ATP) 0.0025 M, concentration(Deoxyguanosine) 0.0001 to 0.004 M, Km(Deoxyguanosine) 0.000665 M, kcat 15.1 s^-1, Vmax 0.0005217 mol s^-1 g^-1, kcat/Km(Deoxyguanosine) 2.3e+04 M^-1 s^-1
Drosophila melanogaster: deoxynucleoside kinase (EC 2.7.1.145), dnk (Q9XZT6). Source: Four deoxynucleoside kinase activities from Drosophila melanogaster are contained within a single monomeric enzyme, a new multifunctional deoxynucleoside kinase (PMID 9461577).
  Deoxyguanosine + ATP => ADP + dGMP; tissue Schneider S2 cell; rate law Michaelis-Menten; pH 8, 37 °C; concentration(ATP) 0.0025 M, kcat 18 to 19 s^-1, Vmax 0.0006283 mol s^-1 g^-1, kcat/Km(Deoxyguanosine) 2.9e+04 M^-1 s^-1, concentration(Deoxyguanosine) 5e-06 to 0.00045 M, Km(Deoxyguanosine) 0.000654 M
  ATP + Deoxyguanosine => dGMP + ADP; tissue Schneider S2 cell; inhibited by Thymidine; rate law Competitive inhibition; pH 8, 37 °C; concentration(Deoxyguanosine) 1e-05 M, Ki(Thymidine) 3e-06 M, concentration(ATP) 0.0025 M
  Deoxyguanosine + ATP => dGMP + ADP; tissue Schneider S2 cell; inhibited by Deoxyadenosine; rate law Competitive inhibition; pH 8, 37 °C; Ki(Deoxyadenosine) 0.00016 M, concentration(Deoxyguanosine) 1e-05 M, concentration(ATP) 0.0025 M
Homo sapiens: deoxyguanosine kinase (EC 2.7.1.113).
  Deoxyguanosine + ATP => ADP + dGMP; rate law Michaelis-Menten; recombinant; pH 8; Vmax 8.611e-09 mol s^-1 g^-1, concentration(ATP) 0.04 M, Km(Deoxyguanosine) 4e-05 M
Homo sapiens: deoxyguanosine kinase (EC 2.7.1.113), DGUOK (Q16854). Source: Cloning and characterization of the multisubstrate deoxyribonucleoside kinase of Drosophila melanogaster (PMID 10446143).
  Deoxyguanosine + ATP => ADP + dGMP; inhibited by Deoxyinosine; concentration(ATP) 0.0025 M, concentration(Deoxyguanosine) 1e-06 M, IC50(Deoxyinosine) 3.12e-05 ± 5.7e-06 M
  ATP + Deoxyguanosine => ADP + dGMP; inhibited by Guanine arabinoside; concentration(Deoxyguanosine) 1e-06 M, IC50(9-beta-D-Arabinofuranosylguanosine) 0.000466 ± 3.4e-05 M, concentration(ATP) 0.0025 M
Homo sapiens: deoxyguanosine kinase (EC 2.7.1.113), DGUOK (Q16854). Source: Activity profiles of deoxynucleoside kinases and 5`-nucleotidases in cultured adipocytes and myoblastic cells: insights into mitochondrial toxicity of nucleoside analogs (PMID 15748706).
  ATP + Deoxyguanosine => ADP + dGMP; tissue CEM cell; activated by 2'-Deoxycytidine; concentration(Deoxycytidine) 0.0015 M, specific enz. activity 5.333e-11 ± 1.167e-11 mol s^-1 g^-1, concentration(ATP) 0.005 M, concentration(Deoxyguanosine) 2.2e-05 M
Homo sapiens: deoxyguanosine kinase (EC 2.7.1.113), DGUOK (Q16854). Source: Metabolism in human cells of the D and L enantiomers of the carbocyclic analog of 2`-deoxyguanosine: substrate activity with deoxycytidine kinase, mitochondrial deoxyguanosine kinase, and 5`-nucleotidase (PMID 9593124).
  Deoxyguanosine + ATP => dGMP + ADP; tissue CEM cell; inhibited by D-2'-Deoxycarbocyclic guanosine; concentration(ATP) 0.04 M, concentration(Deoxyguanosine) 3e-05 M, IC50(D-2'-Deoxycarbocyclic guanosine) 0.0043 M, Vmax 8.611e-09 mol s^-1 g^-1
  Deoxyguanosine + ATP => dGMP + ADP; tissue CEM cell; inhibited by L-2'-Deoxycarbocyclic guanosine; IC50(L-2'-Deoxycarbocyclic guanosine) 0.00105 M, concentration(Deoxyguanosine) 3e-05 M, concentration(ATP) 0.04 M, Vmax 8.611e-09 mol s^-1 g^-1
Homo sapiens: adenosine kinase (EC 2.7.1.20), ADK (P55263). Source: Purine nucleoside kinases in human T- and B-lymphoblasts (PMID 6315069).
  ATP + Deoxyguanosine => ADP + dGMP; tissue T-lymphocyte; rate law Michaelis-Menten; pH 8, 37 °C; concentration(ATP) 0.01 M, Km(Deoxyguanosine) 2.6e-05 M, Vmax 9.123e-09 mol s^-1 g^-1, concentration(Deoxyguanosine) 1e-06 to 0.001 M
Homo sapiens: deoxycytidine kinase (EC 2.7.1.74).
  Deoxyguanosine + ATP => dGMP + ADP; rate law Michaelis-Menten; recombinant; pH 7.4, 37 °C; Km(Deoxyguanosine) 0.00022 M, Vmax 0.0002 mol s^-1 g^-1, concentration(Deoxyguanosine) 1e-07 to 1e-05 M, concentration(ATP) 0.00678 M
  Deoxyguanosine + ATP => ADP + dGMP; rate law Biphasic; pH 7.5, 37 °C; concentration(ATP) 0.0005 to 0.01 M, concentration(Deoxyguanosine) 1e-05 to 0.001 M, Vmax 2.056e-06 mol s^-1 g^-1, Km(Deoxyguanosine) 9e-05 M, Km(Deoxyguanosine) 0.00016 M, Vmax 1.306e-06 mol s^-1 g^-1
  Deoxyguanosine + ATP => ADP + dGMP; rate law Biphasic; pH 7.5, 37 °C; concentration(Deoxyguanosine) 1e-05 to 0.001 M, concentration(ATP) 0.0005 to 0.01 M, Vmax 2.528e-07 mol s^-1 g^-1, Km(Deoxyguanosine) 0.00057 M, Vmax 1.861e-07 mol s^-1 g^-1, Km(Deoxyguanosine) 0.00029 M
Homo sapiens: deoxycytidine kinase (EC 2.7.1.74), DCK (P27707). Source: Purine nucleoside kinases in human T- and B-lymphoblasts (PMID 6315069).
  Deoxyguanosine + ATP => ADP + dGMP; tissue T-lymphocyte; rate law Michaelis-Menten; pH 8, 37 °C; concentration(Deoxyguanosine) 1e-06 to 0.001 M, concentration(ATP) 0.01 M, Vmax 5.72e-09 mol s^-1 g^-1, Km(Deoxyguanosine) 0.00033 M
Lactobacillus acidophilus: deoxyguanosine kinase (EC 2.7.1.113).
  ATP + Deoxyguanosine => dGMP + ADP; recombinant; pH 8, 20 °C; Km(ATP) 0.0069 M, concentration(ATP) 0.01 M, concentration(Deoxyguanosine) 0.0002 M, Km(Deoxyguanosine) 6.5e-05 M
  Deoxyguanosine + ATP => ADP + dGMP; rate law Competitive inhibition; recombinant; pH 8, 20 °C; Ki(dGTP) 1.9e-06 M, Ki(dGTP) 3.3e-06 M
Lactobacillus acidophilus: deoxyguanosine kinase (EC 2.7.1.113). Source: Multisubstrate analogs for deoxynucleoside kinases. Triphosphate end products and synthetic bisubstrate analogs exhibit identical modes of binding and are useful probes for distinguishing kinetic mechanisms (PMID 3023328).
  Deoxyguanosine + ATP => ADP + dGMP; inhibited by 2'-Deoxyguanosine 5'-adenosine 5'''-P1,P4-tetraphosphate; rate law Competitive inhibition; pH 8, 20 °C; concentration(2'-Deoxyguanosine 5'-adenosine 5'''-P1,P4-tetraphosphate) 2e-06 to 1e-05 M, Ki(2'-Deoxyguanosine 5'-adenosine 5'''-P1,P4-tetraphosphate) 1.4e-06 M, concentration(Deoxyguanosine) 0 to 1e-05 M, Kd(ATP) 0.003 M, Km(Deoxyguanosine) 6.7e-05 M, concentration(ATP) 0.0003 M
  Deoxyguanosine + ATP => dGMP + ADP; inhibited by 2'-Deoxyguanosine 5'-adenosine 5'''-P1,P4-tetraphosphate; rate law Competitive inhibition; pH 8, 20 °C; concentration(Deoxyguanosine) 1e-05 M, Km(ATP) 0.0017 M, concentration(ATP) 0 to 0.0003 M, Ki(2'-Deoxyguanosine 5'-adenosine 5'''-P1,P4-tetraphosphate) 2e-06 M, Kd(Deoxyguanosine) 5.4e-05 M, concentration(2'-Deoxyguanosine 5'-adenosine 5'''-P1,P4-tetraphosphate) 2e-06 to 1e-05 M
  ATP + Deoxyguanosine => ADP + dGMP; inhibited by dGTP; rate law Competitive inhibition; pH 8, 20 °C; Kd(ATP) 0.0019 M, concentration(Deoxyguanosine) 2e-06 to 2e-05 M, concentration(ATP) 0.0005 M, concentration(dGTP) 0 to 2e-06 M, Ki(dGTP) 5e-07 M
  ATP + Deoxyguanosine => dGMP + ADP; inhibited by dGTP; rate law Competitive inhibition; pH 8, 20 °C; concentration(ATP) 8e-05 to 0.0005 M, Ki(dGTP) 5e-07 M, concentration(dGTP) 0 to 2e-06 M, concentration(Deoxyguanosine) 1e-05 M, Kd(Deoxyguanosine) 6.2e-05 M
  Deoxyguanosine + ATP => dGMP + ADP; inhibited by 2'-Deoxyguanosine 5'-adenosine 5'''-P1-P4-tetraphosphate; rate law Random Bi Bi with multisubstrate inhibition; pH 8, 20 °C; concentration(2'-Deoxyguanosine 5'-adenosine 5'''-P1-P4-tetraphosphate) 2e-06 to 1e-05 M, concentration(Deoxyguanosine) 2e-06 to 1e-05 M, Km(ATP) 0.0017 M, concentration(ATP) 0 to 0.0003 M, Km(Deoxyguanosine) 6.7e-05 M, Ki(2'-Deoxyguanosine 5'-adenosine 5'''-P1-P4-tetraphosphate) 1.4e-06 to 2e-06 M
  ATP + Deoxyguanosine => dGMP + ADP; inhibited by dGTP; rate law Random Bi Bi with multisubstrate inhibition; pH 8, 20 °C; concentration(ATP) 8e-05 to 0.0005 M, concentration(Deoxyguanosine) 2e-06 to 2e-05 M, Ki(dGTP) 5e-07 M, Km(ATP) 0.0017 M, Km(Deoxyguanosine) 6.7e-05 M, concentration(dGTP) 0 to 2e-06 M
Lactobacillus acidophilus: deoxyguanosine kinase (EC 2.7.1.113). Source: Directed mutagenesis of deoxyguanosine site at arginine 79 up-regulates turnover on deoxyadenosine kinase subunit of heterodimeric enzyme from Lactobacillus acidophilus R26 (PMID 7896799).
  ATP + Deoxyguanosine => dGMP + ADP; concentration(Deoxyguanosine) 0.0002 M, concentration(ATP) 0.01 M, Km(ATP) 0.014 M, Km(Deoxyguanosine) 0.0005 M
  ATP + Deoxyguanosine => dGMP + ADP; inhibited by dGTP; Ki(dGTP) 3.6e-06 M, Ki(dGTP) 6.3e-06 M
Lactobacillus johnsonii: deoxyguanosine kinase (EC 2.7.1.113), LJ_1825 (Q74HC2), LJ_1824 (Q74HC3), LJ_1825 (Q74HC2). Source: Heterodimeric deoxyguanosine kinase/deoxyadenosine kinase of Lactobacillus acidophilus R-26: heterotropic activation of deoxyadenosine kinase subunit implicated by limited proteolysis and affinity labeling (PMID 7947746).
  Deoxyguanosine + ATP => ADP + dGMP; inhibited by 8-Azido-Ade; rate law Competitive inhibition; pH 8, 20 °C; Ki(8-Azido-Ade) 0.00086 M, concentration(8-Azido-Ade) 1e-05 to 0.0001 M
Mus musculus: deoxyguanosine kinase (EC 2.7.1.113), Dguok (Q9QX60). Source: Activity profiles of deoxynucleoside kinases and 5`-nucleotidases in cultured adipocytes and myoblastic cells: insights into mitochondrial toxicity of nucleoside analogs (PMID 15748706).
  Deoxyguanosine + ATP => ADP + dGMP; tissue 3T3-L1 cell; activated by 2'-Deoxycytidine; specific enz. activity 8.3e-10 ± 8e-11 mol s^-1 g^-1, concentration(Deoxyguanosine) 2.2e-05 M, concentration(Deoxycytidine) 0.0015 M, concentration(ATP) 0.005 M
  Deoxyguanosine + ATP => dGMP + ADP; tissue 3T3-L1 cell; activated by 2'-Deoxycytidine; concentration(ATP) 0.005 M, specific enz. activity 1.108e-09 ± 6.833e-11 mol s^-1 g^-1, concentration(Deoxycytidine) 0.0015 M, concentration(Deoxyguanosine) 2.2e-05 M
  ATP + Deoxyguanosine => ADP + dGMP; tissue adipocyte; activated by 2'-Deoxycytidine; specific enz. activity 1.058e-09 ± 7.333e-11 mol s^-1 g^-1, concentration(ATP) 0.005 M, concentration(Deoxyguanosine) 2.2e-05 M, concentration(Deoxycytidine) 0.0015 M
Mycoplasma mycoides: deoxyguanosine kinase (EC 2.7.1.113), dGUOK (Q93IG4). Source: Novel deoxynucleoside-phosphorylating enzymes in mycoplasmas: evidence for efficient utilization of deoxynucleosides (PMID 11737647).
  Deoxyguanosine + ATP => dGMP + ADP; cofactor Mg2+; rate law Michaelis-Menten; recombinant; pH 7.4, 37 °C; Km(Deoxyguanosine) 2.1e-05 ± 4e-06 M, concentration(ATP) 0.001 M, kcat 0.61 s^-1, Vmax 2.517e-05 ± 3e-06 mol s^-1 g^-1, kcat/Km(Deoxyguanosine) 3e+04 M^-1 s^-1, concentration(Mg2+) 0.001 M
  Deoxyguanosine + ATP => dGMP + ADP; inhibited by Deoxyadenosine; cofactor Mg2+; concentration(Mg2+) 0.001 M, IC50(2'-Deoxyadenosine) 2e-05 M, concentration(ATP) 0.001 M
  Deoxyguanosine + ATP => ADP + dGMP; inhibited by 2'-Deoxycytidine; cofactor Mg2+; concentration(ATP) 0.001 M, IC50(2'-Deoxycytidine) 0.00012 M, concentration(Mg2+) 0.001 M
Mycoplasma mycoides: deoxyguanosine kinase (EC 2.7.1.113), dGUOK (Q93IG4). Source: Kinetic mechanism of deoxyadenosine kinase from Mycoplasma determined by surface plasmon resonance technology (PMID 16401080).
  Deoxyguanosine + ATP => dGMP + ADP; cofactor Mg2+; rate law Michaelis-Menten; recombinant; pH 7.4, 22 °C; concentration(Mg2+) 0.002 M, Km(Deoxyguanosine) 2e-05 ± 4e-06 M, concentration(ATP) 0.001 M, concentration(unknown compound) 0.02 mg/ml, concentration(Deoxyguanosine) 2e-06 to 0.0015 M
Rattus norvegicus: deoxyguanosine kinase (EC 2.7.1.113). Source: Activity profiles of deoxynucleoside kinases and 5`-nucleotidases in cultured adipocytes and myoblastic cells: insights into mitochondrial toxicity of nucleoside analogs (PMID 15748706).
  Deoxyguanosine + ATP => ADP + dGMP; tissue myoblast cell line; activated by 2'-Deoxycytidine; concentration(ATP) 0.005 M, concentration(Deoxyguanosine) 2.2e-05 M, specific enz. activity 1.983e-10 ± 2.667e-11 mol s^-1 g^-1, concentration(Deoxycytidine) 0.0015 M
  Deoxyguanosine + ATP => dGMP + ADP; tissue myoblast cell line; activated by 2'-Deoxycytidine; concentration(ATP) 0.005 M, specific enz. activity 5.65e-10 ± 6.167e-11 mol s^-1 g^-1, concentration(Deoxycytidine) 0.0015 M, concentration(Deoxyguanosine) 2.2e-05 M
Rattus norvegicus: deoxyguanosine kinase (EC 2.7.1.113). Source: Regulation of deoxynucleoside kinase activities in rat liver mitochondria (PMID 6121703).
  Deoxyguanosine + ATP => dGMP + ADP; tissue liver; rate law Michaelis-Menten; pH 8, 37 °C; Vmax 4.167e-10 ± 4.5e-11 mol s^-1 g^-1, Km(Deoxyguanosine) 2.8e-05 M, concentration(Deoxyguanosine) 0 to 0.0008 M, concentration(ATP) 0.01 M
  ATP + Deoxyguanosine => dGMP + ADP; tissue liver; rate law Michaelis-Menten; pH 8, 37 °C; concentration(ATP) 0.01 M, Vmax 7.5e-10 ± 5.333e-11 mol s^-1 g^-1, Km(Deoxyguanosine) 2.8e-05 M, concentration(Deoxyguanosine) 0 to 0.0008 M
  ATP + Deoxyguanosine => dGMP + ADP; tissue liver; rate law Michaelis-Menten; pH 8, 37 °C; Vmax 7e-10 ± 5e-11 mol s^-1 g^-1, concentration(Deoxyguanosine) 0 to 0.0008 M, Km(Deoxyguanosine) 2.8e-05 M, concentration(ATP) 0.01 M
  ATP + Deoxyguanosine => ADP + dGMP; tissue liver; rate law Michaelis-Menten; pH 8, 37 °C; Vmax 4.333e-10 ± 4.333e-11 mol s^-1 g^-1, concentration(ATP) 0.01 M, concentration(Deoxyguanosine) 0 to 0.0008 M, Km(Deoxyguanosine) 2.8e-05 M
  ATP + Deoxyguanosine => ADP + dGMP; tissue liver; inhibited by Thymidine; rate law Inhibition; pH 8, 37 °C; concentration(Deoxyguanosine) 0 to 0.0008 M, Ki(Thymidine) 0.0109 M, Vmax 7.667e-10 ± 5.167e-11 mol s^-1 g^-1, concentration(ATP) 0.01 M, concentration(Thymidine) 0.0001 M
  Deoxyguanosine + ATP => dGMP + ADP; tissue liver; inhibited by 2'-Deoxycytidine; rate law Inhibition; pH 8, 37 °C; concentration(ATP) 0.01 M, concentration(2'-Deoxycytidine) 0.0001 M, concentration(Deoxyguanosine) 0 to 0.0008 M, Ki(2'-Deoxycytidine) 0.0158 M, Vmax 7.667e-10 ± 5.167e-11 mol s^-1 g^-1
  Deoxyguanosine + ATP => dGMP + ADP; tissue liver; inhibited by Deoxyadenosine; rate law Inhibition; pH 8, 37 °C; Vmax 7.667e-10 ± 5.167e-11 mol s^-1 g^-1, concentration(Deoxyadenosine) 0.0001 M, concentration(Deoxyguanosine) 0 to 0.0008 M, Ki(Deoxyadenosine) 0.001 M, concentration(ATP) 0.01 M
  Deoxyguanosine + ATP => ADP + dGMP; tissue liver; inhibited by dGTP; rate law Inhibition; pH 8, 37 °C; Vmax 7.667e-10 ± 5.167e-11 mol s^-1 g^-1, concentration(ATP) 0.01 M, concentration(Deoxyguanosine) 0 to 0.0008 M, Ki(dGTP) 0.003 M, concentration(dGTP) 0.0005 M
Staphylococcus aureus: deoxyguanosine kinase (EC 2.7.1.113), dgk (Q0H0G8). Source: Deoxyribonucleoside kinases activate nucleoside antibiotics in severely pathogenic bacteria (PMID 17526755).
  ATP + Deoxyguanosine => ADP + dGMP; rate law Michaelis-Menten; recombinant; pH 8; concentration(ATP) 0.0025 M, Km(Deoxyguanosine) 1.1e-06 ± 5e-07 M, Vmax 2.333e-05 ± 5e-06 mol s^-1 g^-1, kcat 0.57 s^-1, kcat/Km(Deoxyguanosine) 5.17e+05 M^-1 s^-1
Xenopus laevis: deoxynucleoside kinase (EC 2.7.1.145), tk2.S (Q8UVZ9). Source: Deoxyribonucleoside kinases belonging to the thymidine kinase 2 (TK2)-like group vary significantly in substrate specificity, kinetics and feed-back regulation (PMID 11812127).
  ATP + Deoxyguanosine => ADP + dGMP; tissue brain; rate law Michaelis-Menten; recombinant; pH 7.8, 37 °C; Km(Deoxyguanosine) 0.0012 M, concentration(ATP) 0.00015 M, Vmax 4.333e-07 katal g^-1